# Ubiquitin carboxyl-terminal hydrolase 35 (gene USP35, UniProt Q9P2H5, HMDBP10118, locus 11q14.1); also called Deubiquitinating enzyme 35, Ubiquitin thiolesterase 35, Ubiquitin-specific-processing protease 35

Organism: Homo sapiens
Type: enzyme
EC: 3.4.19.12
Location: Cytoplasmic
General function: Involved in binding
Specific function: Thiol-dependent hydrolysis of ester, thioester, amide, peptide and isopeptide bonds formed by the C- terminal Gly of ubiquitin (a 76-residue protein attached to proteins as an intracellular targeting signal)
Domains: UCH (PF00443)

## Associated metabolites
Water

## Gene Ontology
Function: hydrolase activity, acting on ester bonds; catalytic activity; hydrolase activity; thiolester hydrolase activity; ubiquitin thiolesterase activity
Process: metabolic process; catabolic process; macromolecule catabolic process; cellular macromolecule catabolic process; modification-dependent macromolecule catabolic process; modification-dependent protein catabolic process; ubiquitin-dependent protein catabolic process

## References
PMID 18669648, PMID 10718198, PMID 14715245